Organism: Homo sapiens
General function: Cell cycle control, cell division, chromosome partitioning
Specific function: May be involved in intracellular vesicle traffic and potentially in calcium-dependent exocytosis in neuroendocrine cells
Domains: Taxilin (PF09728)

Associated metabolites:
Calcium

References:
PMID 15489334, PMID 16710414, PMID 18669648, PMID 19690332, PMID 19369195, PMID 19413330, PMID 17974005, PMID 18220336, PMID 17287340, PMID 12558796, PMID 8327514, PMID 8755619, PMID 14623251

Protein: Alpha-taxilin (gene TXLNA, UniProt P40222, HMDBP08090, locus 1p35.1)